RHEA:73155: FMN(in) + adenosine 3',5'-bisphosphate(out) = FMN(out) + adenosine 3',5'-bisphosphate(in)

Participants:
- FMN [FMN(3−)] (inside): CHEBI:58210; formula C17H18N4O9P, charge -3; SMILES Cc1cc2nc3c(=O)[n-]c(=O)nc-3n(C[C@H](O)[C@H](O)[C@H](O)COP(=O)([O-])[O-])c2cc1C
- adenosine 3',5'-bisphosphate [adenosine 3',5'-bismonophosphate(4−)] (outside): CHEBI:58343; formula C10H11N5O10P2, charge -4; SMILES Nc1ncnc2c1ncn2[C@@H]1O[C@H](COP(=O)([O-])[O-])[C@@H](OP(=O)([O-])[O-])[C@H]1O
- FMN [FMN(3−)] (outside): CHEBI:58210; formula C17H18N4O9P, charge -3; SMILES Cc1cc2nc3c(=O)[n-]c(=O)nc-3n(C[C@H](O)[C@H](O)[C@H](O)COP(=O)([O-])[O-])c2cc1C
- adenosine 3',5'-bisphosphate [adenosine 3',5'-bismonophosphate(4−)] (inside): CHEBI:58343; formula C10H11N5O10P2, charge -4; SMILES Nc1ncnc2c1ncn2[C@@H]1O[C@H](COP(=O)([O-])[O-])[C@@H](OP(=O)([O-])[O-])[C@H]1O
Reaction SMILES (left to right): CC1=C(C)C=C2C(=C1)/N=C1/C(=O)[N-]C(=O)N=C1N2C[C@H](O)[C@H](O)[C@H](O)COP(=O)([O-])[O-].NC1=NC=NC2=C1N=CN2[C@@H]1O[C@H](COP(=O)([O-])[O-])[C@@H](OP(=O)([O-])[O-])[C@H]1O>>CC1=C(C)C=C2C(=C1)/N=C1/C(=O)[N-]C(=O)N=C1N2C[C@H](O)[C@H](O)[C@H](O)COP(=O)([O-])[O-].NC1=NC=NC2=C1N=CN2[C@@H]1O[C@H](COP(=O)([O-])[O-])[C@@H](OP(=O)([O-])[O-])[C@H]1O
Status: approved, transport across a membrane, chemically balanced.
Comment: According to PMID:22185573, it is not clear if the antiporter activity is affected by the membrane potential or by the proton electrochemical gradient.

Enzymes curated in Swiss-Prot (2 proteins, 2 organisms):
- Homo sapiens (Human): SLC25A17, Peroxisomal membrane protein PMP34 (O43808; experimental; PMID:22185573)
- Mus musculus (Mouse): Slc25a17, Peroxisomal membrane protein PMP34 (O70579; by similarity)

Literature: PMID:22185573
